Equation: chloroacetate + H2O = glycolate + chloride + H(+)
Participants:
- chloroacetate: CHEBI:23123; formula C2H2ClO2, charge -1; SMILES O=C([O-])CCl
- H2O [water]: CHEBI:15377; formula H2O, charge 0; SMILES O
- glycolate: CHEBI:29805; formula C2H3O3, charge -1; SMILES O=C([O-])CO
- chloride: CHEBI:17996; formula Cl, charge -1; SMILES [Cl-]
- H(+) [hydron]: CHEBI:15378; formula H, charge 1; SMILES [H+]
Reaction SMILES (left to right): O=C([O-])CCl.[H]O[H]>>O=C([O-])CO.[Cl-].[H+]
Status: approved, chemically balanced.
Specific form of: a haloacetate + H2O = a halide anion + glycolate + H(+) (RHEA:11044)

Enzymes curated in Swiss-Prot (3 proteins, 2 organisms):
- Moraxella sp. (strain B): dehH1 (Q01398; physiological direction left-to-right; experimental); dehH2 (Q01399; physiological direction left-to-right; experimental)
- Rhodopseudomonas palustris (strain ATCC BAA-98 / CGA009): RPA1163 (Q6NAM1; experimental; PMID:21510690)

Literature: PMID:19218394, PMID:40512801, PMID:21510690

Enzyme classification: EC 3.8.1.3, haloacetate dehalogenase
Gene Ontology function: GO:0018785 haloacetate dehalogenase activity
Cross-references: MetaCyc DHLBXANAU-RXN; KEGG R05287
Rhea entry RHEA:25189.
